EC 3.8.1.8: atrazine chlorohydrolase (BRENDA) (part 2 of 3)
Reaction: Atrazine + H2O = 4-(ethylamino)-2-hydroxy-6-(isopropylamino)-1,3,5-triazine + chloride

kcat/KM:
- 11 mM-1 s-1 for Atrazine (recombinant wild-type enzyme, pH 7.2, 25°C); Pseudomonas sp. [Wang 2013]
- 11.1 mM-1 s-1 for Atrazine (wild-type enzyme, pH 7.2, 23°C); Haematococcus lacustris [Guo 2016]
- 15.2 mM-1 s-1 for Atrazine (D30G/Q91M/T195A/N429S/M99T/R290H, pH 7.2, 23°C); Haematococcus lacustris [Guo 2016]
- 1530 mM-1 s-1 for ametryn (wild-type enzyme, pH 7.0, temperature not specified in the publication); Paenarthrobacter aurescens [Seffernick 2010]
- 28.8 mM-1 s-1 for Atrazine (V12A/Q71T/M315I/H399Q/N429S/V466A, pH 7.2, 23°C); Haematococcus lacustris [Guo 2016]
- 29 mM-1 s-1 for Atrazine (V12C/A139P/M315I/R389C/I393E/L395R/F439L, pH 7.2, 23°C); Haematococcus lacustris [Guo 2016]
- 29.1 mM-1 s-1 for Atrazine (D30G/Q71P/R271C/L288Q/M337T/R389C/H399Q/N429S, pH 7.2, 23°C); Haematococcus lacustris [Guo 2016]
- 29.2 mM-1 s-1 for Atrazine (D30G/Q71G/M315I/R389C/H399Q/N429S/V466A, pH 7.2, 23°C); Haematococcus lacustris [Guo 2016]
- 29.4 mM-1 s-1 for Atrazine (Q71P/D128Y/I194V/T195A/M315I/R389C/H399Q/A470T, pH 7.2, 23°C); Haematococcus lacustris [Guo 2016]
- 29.5 mM-1 s-1 for Atrazine (V12A/Q71T/A173V/M315I/H399Q/N429S/V466A, pH 7.2, 23°C); Haematococcus lacustris [Guo 2016]
- 30 mM-1 s-1 for Atrazine (V12F/D30G/V58A/T121A/I393S/L395H, pH 7.2, 23°C); Haematococcus lacustris [Guo 2016]
- 32 mM-1 s-1 for Atrazine (Q71R/V58A/R389C/I209M/E317G, pH 7.2, 23°C); Haematococcus lacustris [Guo 2016]
- 32.9 mM-1 s-1 for Atrazine (D30G/G147D/G162E/A170V/H406P/V466A, pH 7.2, 23°C); Haematococcus lacustris [Guo 2016]
- 33.2 mM-1 s-1 for Atrazine (V12A/Q71T/T121A/A173V/M315I/H399Q/N429S/V466A, pH 7.2, 23°C); Haematococcus lacustris [Guo 2016]
- 35.4 mM-1 s-1 for Atrazine (D30G/I393P/L395S/N429S/V466A, pH 7.2, 23°C); Haematococcus lacustris [Guo 2016]
- 36.2 mM-1 s-1 for Atrazine (Q7R/V12A/S307P/M337T/I393R/L395R/S438G/R462W, pH 7.2, 23°C); Haematococcus lacustris [Guo 2016]
- 36.5 mM-1 s-1 for Atrazine (G55S/I393W/L395R/M315I/E433K, pH 7.2, 23°C); Haematococcus lacustris [Guo 2016]
- 37.7 mM-1 s-1 for Atrazine (V12P/D30G/Q71R/H249Y/270V/R389C/I393P/L395P, pH 7.2, 23°C); Haematococcus lacustris [Guo 2016]
- 42 mM-1 s-1 for Atrazine (V12T/I393G/R389C/L395W/N429S/L446S/V466A, pH 7.2, 23°C); Haematococcus lacustris [Guo 2016]
- 43.6 mM-1 s-1 for Atrazine (V12A/Q71A/M315I/M341V, pH 7.2, 23°C); Haematococcus lacustris [Guo 2016]
- 44 mM-1 s-1 for Atrazine (mutant E241Q, pH and temperature not specified in the publication); Paenarthrobacter aurescens [Seffernick 2010]
- 6.5 mM-1 s-1 for Atrazine (mutant R325S, pH and temperature not specified in the publication); Paenarthrobacter aurescens [Seffernick 2010]
- 60 mM-1 s-1 for ametryn (mutant R325S, pH and temperature not specified in the publication); Paenarthrobacter aurescens [Seffernick 2010]
- 78 mM-1 s-1 for Atrazine (wild-type enzyme, pH 7.0, temperature not specified in the publication); Paenarthrobacter aurescens [Seffernick 2010]

Specific activity:
- 0.0001 µmol/min/mg (crude cell extract); Clavibacter michiganese [Seffernick 2000]
- 0.0017 µmol/min/mg (crude cell extract); Ralstonia pickettii [Seffernick 2000]
- 0.0039 µmol/min/mg (crude cell extract); Alcaligenes sp. [Seffernick 2000]
- 0.0045 µmol/min/mg (crude cell extract); Rhizobium sp. [Seffernick 2000]
- 0.0048 µmol/min/mg (crude cell extract); Agrobacterium tumefaciens [Seffernick 2000]
- 0.0074 µmol/min/mg (crude cell extract); Pseudomonas sp. [Seffernick 2000]
- 0.0162 µmol/min/mg (partially purified enzyme); Rhizobium sp. [Bouquard 1997]
- 0.16 µmol/min/mg (crude extract); Pseudomonas sp. [Seffernick 2007]
- 0.33 µmol/min/mg (prurification step ammonium sulfate precipitation); Pseudomonas sp. [Seffernick 2007]
- 1.05 µmol/min/mg (prurification step ceramic hydroxyapatite type I column); Pseudomonas sp. [Seffernick 2007]
- 1.105 µmol/min/mg; Arthrobacter sp. [Vaishampayan 2007]
- 10.3 µmol/min/mg (substrate: atrazine, V12T/I393G/R389C/L395W/N429S/L446S/V466A, pH 7.2, 23°C); Haematococcus lacustris [Guo 2016]
- 10.6 µmol/min/mg (substrate: atrazine, D30G/I393P/L395S/N429S/V466A, pH 7.2, 23°C); Haematococcus lacustris [Guo 2016]
- 10.7 µmol/min/mg (substrate: atrazine, Q7R/V12A/S307P/M337T/I393R/L395R/S438G/R462W, pH 7.2, 23°C); Haematococcus lacustris [Guo 2016]
- 12.2 µmol/min/mg (substrate: atrazine, G55S/I393W/L395R/M315I/E433K, pH 7.2, 23°C); Haematococcus lacustris [Guo 2016]
- 12.8 µmol/min/mg (substrate: atrazine, V12P/D30G/Q71R/H249Y/270V/R389C/I393P/L395P, pH 7.2, 23°C); Haematococcus lacustris [Guo 2016]
- 15.6 µmol/min/mg (substrate: atrazine, V12A/Q71A/M315I/M341V, pH 7.2, 23°C); Haematococcus lacustris [Guo 2016]
- 2.6 µmol/min/mg (purified recombinant wild-type enzyme, 0.046 mM atrazine, pH 7.2, 25°C); Pseudomonas sp. [Wang 2013]
- 3 µmol/min/mg (substrate: atrazine, wild-type enzyme, pH 7.2, 23°C); Haematococcus lacustris [Guo 2016]
- 3.6 µmol/min/mg (substrate: atrazine, D30G/Q91M/T195A/N429S/M99T/R290H, pH 7.2, 23°C); Haematococcus lacustris [Guo 2016]
- 3.7 µmol/min/mg (about, purified recombinant enzyme); Pseudomonas sp. [Seffernick 2002]
- 4.5 µmol/min/mg (purified enzyme); Pseudomonas sp. [De Souza 1996]
- 6.8 µmol/min/mg (substrate: atrazine, V12C/A139P/M315I/R389C/I393E/L395R/F439L, pH 7.2, 23°C); Haematococcus lacustris [Guo 2016]
- 6.9 µmol/min/mg (substrate: atrazine, Q71P/D128Y/I194V/T195A/M315I/R389C/H399Q/A470T, pH 7.2, 23°C); Haematococcus lacustris [Guo 2016]
- 7.1 µmol/min/mg (substrate: atrazine, V12A/Q71T/M315I/H399Q/N429S/V466A, pH 7.2, 23°C); Haematococcus lacustris [Guo 2016]
- 7.3 µmol/min/mg (substrate: atrazine, V12F/D30G/V58A/T121A/I393S/L395H, pH 7.2, 23°C); Haematococcus lacustris [Guo 2016]
- 7.4 µmol/min/mg (substrate: atrazine, Q71R/V58A/R389C/I209M/E317G, pH 7.2, 23°C); Haematococcus lacustris [Guo 2016]
- 7.6 µmol/min/mg (substrate: atrazine, D30G/Q71P/R271C/L288Q/M337T/R389C/H399Q/N429S, pH 7.2, 23°C); Haematococcus lacustris [Guo 2016]
- 7.6 µmol/min/mg (substrate: atrazine, V12A/Q71T/A173V/M315I/H399Q/N429S/V466A, pH 7.2, 23°C); Haematococcus lacustris [Guo 2016]
- 8.6 µmol/min/mg (substrate: atrazine, D30G/Q71G/M315I/R389C/H399Q/N429S/V466A, pH 7.2, 23°C); Haematococcus lacustris [Guo 2016]
- 8.7 µmol/min/mg (substrate: atrazine, V12A/Q71T/T121A/A173V/M315I/H399Q/N429S/V466A, pH 7.2, 23°C); Haematococcus lacustris [Guo 2016]
- 9.6 µmol/min/mg (substrate: atrazine, D30G/G147D/G162E/A170V/H406P/V466A, pH 7.2, 23°C); Haematococcus lacustris [Guo 2016]

Function:
- development of fiber-optic biosensors for detection of atrazine using the atrazine chlorohydrolase, quantification of hydrochloric acid release, optimization, overview; Pseudomonas sp., Clavibacter michiganese [Das 2012]
- enzyme active site structure, overview. The channel, substrate-binding pocket and active site are comprised of His66, His68, Gln71, Phe84, Tyr85, Trp87, Leu88, Phe89, Val92, Tyr93, Asp128, Met155, Phe157, Met160, Asp161, Ile164, Gln165, Val168, Leu180, Ser182, Ile183, Met184, Ala216, Thr217, Thr219, Ala220, His243, Glu246, Asp250, His276, Leu305, Asp327, Asn328 and Ser331. Structure comparison of AtzA and the alternative chlorohydrolase TrzN from Arthrobacter aurescens, overview; Pseudomonas sp. [Peat 2015]
- homology modeling of enzyme AtzA, structure modeling and distribution of substitution sites; Pseudomonas sp. [Wang 2013]
- evolution (TrzN uniquely positions threonine 325 in place of a conserved aspartate that ligates the metal in most mononuclear amidohydrolases superfamily members); Paenarthrobacter aurescens [Seffernick 2010]
- evolution (both enzyme AtzA and the alternative chlorohydrolase TrzN from Arthrobacter aurescens belong to the same large family of amidohydrolases, although they are so different physically and phylogenetically that it is likely that atrazine chlorohydrolase activity evolved independently in each enzyme, comparison of enzyme features, overview. In contrast to most other known hydrolytic dehalogenases, which use an active-site carboxylic acid (Asp) to displace the halide ion, the metal-dependent reaction mechanisms of AtzA and TrzN make these two enzyme lineages somewhat unusual in nature); Pseudomonas sp. [Peat 2015]
- homology model of the AtzA wild-type enzyme and mutant enzymes. Only five of the seven substitutions (V92L, M155V, M256I, Y261S and A296T) can be accurately located using the homology model, the remaining two (A170T and P258T) lying in regions of primary structure that can not be accurately mapped to the template used in the model (a protein of unknown function from Thermotoga maritima; PDB: 1J6P); Aminobacter aminovorans [Noor 2014]
- metabolism (the enzyme catalyzes the first and necessary step in the breakdown of atrazine by the soil organism Pseudomonas sp. strain ADP); Pseudomonas sp. [Peat 2015]
- metabolism (the enzyme is critical in the atrazine degradation pathway); Pseudomonas sp. [Vail 2015]
- physiological function (Pseudomonas sp. strain ADP completely biodegrades atrazine to carbon dioxide and ammonia through the consecutive action of six catabolic enzymes, encoded by atzABCDEF, located on a selftransmissible plasmid, pADP-1. The first reaction is initiated by the enzyme AtzA, resulting in the dechlorination of atrazine to yield hydroxyatrazine, which is non-herbicidal and non-phytotoxic); Pseudomonas sp. [Vail 2015]
- physiological function (atrazine chlorohydrolase 2 initiates bacterial metabolism of the herbicide atrazine by hydrolytic displacement of a chlorine substituent from the s-triazine ring); Paenarthrobacter aurescens [Seffernick 2010]
- physiological function (the enzyme catalyzes dechlorination of atrazine); Pseudomonas sp. [Peat 2015]
- physiological function (the enzyme is involved in mineralization of atrazine); Pseudomonas sp. EGD-AKN5 [Bhardwaj 2015]

Expression:
- up-regulated (the expression of atrazine chlorohydrolase gene trzN in the strain DNS10 cultured with 0.05 mM and 1.0 mM Zn2+ is 7.3- and 4.67times respectively compared with that of the non-zinc treatment); Arthrobacter sp. DNS10 [Jiang 2020]

Localisation:
- plastid; Agrobacterium tumefaciens [Devers 2005]

Source tissue:
- inducible by atrazine; Pseudomonas sp. [Seffernick 2001]

Variants:
- A216Y/T217D/T219T/A220H/D250E, site-directed mutagenesis, AtzA best variant consensus; Escherichia coli [Scott 2009]
- A170T naturally occuring mutation G508A, the mutation confers higher specificity for simazine, albeit not atrazine, and greater affinity for a metal ion required for activity; Aminobacter aminovorans [Noor 2014]
- A170T/M256I/P258T/Y261S (commercially prepared mutant gene); Pseudomonas sp. [Peat 2015]
- A216A/T217D/T219E/A220A/D250D (site-directed mutagenesis, AtzA-variant 288. Km 49 microM, kcat 4.3 s-1, kcat/Km 88000 s-1*M-1); Escherichia coli [Scott 2009]
- A216A/T217S/T219H/A220G/D250Y (site-directed mutagenesis, AtzA-variant 431. Km 76 microM, kcat 8.0 s-1, kcat/Km 110000 s-1*M-1); Escherichia coli [Scott 2009]
- A216G/T217D/T219A/A220V/D250W (AtzA mutant); Thermotoga maritima [Scott 2009]
- A216G/T217D/T219A/A220V/D250W (site-directed mutagenesis, AtzA-variant 305. Km 95 microM, kcat 6.2 s-1, kcat/Km 65000 s-1*M-1); Escherichia coli [Scott 2009]
- A216G/T217D/T219G/A220H/D250D (AtzA mutant); Thermotoga maritima [Scott 2009]
- A216G/T217D/T219G/A220H/D250D (site-directed mutagenesis, AtzA-variant 734. Km 62 microM, kcat 15.1 s-1, kcat/Km 240000 s-1*M-1); Escherichia coli [Scott 2009]
- A216G/T217D/T219G/A220H/D250G (AtzA mutant); Thermotoga maritima [Scott 2009]
- A216G/T217D/T219G/A220H/D250G (site-directed mutagenesis, AtzA-variant 430. Km 90 microM, kcat 12.7 s-1, kcat/Km 140000 s-1*M-1); Escherichia coli [Scott 2009]
- A216H/T217A/T219E/A220S/D250S (AtzA mutant); Thermotoga maritima [Scott 2009]
- A216H/T217A/T219E/A220S/D250S (site-directed mutagenesis, AtzA-variant 662. Km 100 microM, kcat 7.4 s-1, kcat/Km 74000 s-1*M-1); Escherichia coli [Scott 2009]
- A216S/T217A/T219P/A220F/D250G (AtzA mutant); Thermotoga maritima [Scott 2009]
- A216S/T217A/T219P/A220F/D250G (site-directed mutagenesis, AtzA-variant 357. Km 67 microM, kcat 2.3 s-1, kcat/Km 34000 s-1*M-1); Escherichia coli [Scott 2009]
- A216S/T217D/T219G/A220S (AtzA mutant); Thermotoga maritima [Scott 2009]
- A216S/T217D/T219G/A220S/D250D (site-directed mutagenesis, AtzA-variant 841. Km 105 microM, kcat 8.5 s-1, kcat/Km 81000 s-1*M-1); Escherichia coli [Scott 2009]
- A216S/T217D/T219V/A220H/D250G (AtzA mutant); Thermotoga maritima [Scott 2009]
- A216S/T217D/T219V/A220H/D250G (site-directed mutagenesis, AtzA-variant 297. Km 92 microM, kcat 6.8 s-1, kcat/Km 74000 s-1*M-1); Escherichia coli [Scott 2009]
- A216Y/T217D/A220H/D250E (AtzA mutant); Thermotoga maritima [Scott 2009]
- A216Y/T217D/T219Y/A220H/D250V (AtzA mutant); Thermotoga maritima [Scott 2009]
- A216Y/T217D/T219Y/A220H/D250V (site-directed mutagenesis, AtzA-variant 422. Km 92 microM, kcat 6.5 s-1, kcat/Km 71000 s-1*M-1); Escherichia coli [Scott 2009]
- A296T naturally occuring mutation G886A, the mutation confers higher specificity for simazine, albeit not atrazine, and greater affinity for a metal ion required for activity; Aminobacter aminovorans [Noor 2014]
- D30G (random mutagenesis, the enzyme shows altered kinetics and increased activity compared to the wild-type enzyme); Pseudomonas sp. [Wang 2013]
- D30G/G147D/G162E/A170V/H406P/V466A (specific acitivity of the mutant enzyme is 3.2fold higher than activity of wild-type enzyme. The kcat/Km-value is 3.0fold higher than the wild-type value); Haematococcus lacustris [Guo 2016]
- D30G/I393P/L395S/N429S/V466A (specific acitivity of the mutant enzyme is 3.5fold higher than activity of wild-type enzyme. The kcat/Km-value is 3.2 fold higher than the wild-type value); Haematococcus lacustris [Guo 2016]
- D30G/M315I/R389C/H399Q/N429S/V466A (random mutagenesis, the enzyme shows altered kinetics and increased activity compared to the wild-type enzyme); Pseudomonas sp. [Wang 2013]
- D30G/Q71G/M315I/R389C/H399Q/N429S/V466A (specific acitivity of the mutant enzyme is 2.9fold higher than activity of wild-type enzyme. The kcat/Km-value is 2.6fold higher than the wild-type value); Haematococcus lacustris [Guo 2016]
- D30G/Q71P/R271C/L288Q/M337T/R389C/H399Q/N429S (specific acitivity of the mutant enzyme is 2.5fold higher than activity of wild-type enzyme. The kcat/Km-value is 2.6fold higher than the wild-type value); Haematococcus lacustris [Guo 2016]
- D30G/Q71R/M315I/R389C/H399Q/N429S/V466A (random mutagenesis, the enzyme shows altered kinetics and increased activity compared to the wild-type enzyme); Pseudomonas sp. [Wang 2013]
- D30G/Q91M/T195A/N429S/M99T/R290H (specific acitivity of the mutant enzyme is 1.2fold higher than activity of wild-type enzyme. The kcat/Km-value is 1.4fold higher than the wild-type value); Haematococcus lacustris [Guo 2016]
- E241Q (site-directed mutagenesis, isosteric substitution of the active site glutamate, the mutant shows a large diminution in activity with ametryn, no detectable activity with atratone, and a 10fold decrease with atrazine compared to the wild-type TrzN. Activity of the mutant is nearly constant from pH 6.0 to pH 10.0, consistent with the loss of a proton donating group); Paenarthrobacter aurescens [Seffernick 2010]
- F439L (random mutagenesis, the enzyme shows altered kinetics and increased activity compared to the wild-type enzyme); Pseudomonas sp. [Wang 2013]
- G55S/I393W/L395R/M315I/E433K (specific acitivity of the mutant enzyme is 4.0fold higher than activity of wild-type enzyme. The kcat/Km-value is 3.3 fold higher than the wild-type value); Haematococcus lacustris [Guo 2016]
- H399Q (random mutagenesis, the enzyme shows altered kinetics and increased activity compared to the wild-type enzyme); Pseudomonas sp. [Wang 2013]
- L395P (random mutagenesis, the enzyme shows altered kinetics and increased activity compared to the wild-type enzyme); Pseudomonas sp. [Wang 2013]
- M155V naturally occuring mutation A463G; Aminobacter aminovorans [Noor 2014]
- M226V (random mutagenesis, the enzyme shows altered kinetics and increased activity compared to the wild-type enzyme); Pseudomonas sp. [Wang 2013]
- M226V/V278A (random mutagenesis, the enzyme shows altered kinetics and increased activity compared to the wild-type enzyme); Pseudomonas sp. [Wang 2013]
- M256I/P258T/Y261S naturally occuring mutations G768C, C722A and A782C; Aminobacter aminovorans [Noor 2014]
- M315I (random mutagenesis, the enzyme shows altered kinetics and increased activity compared to the wild-type enzyme); Pseudomonas sp. [Wang 2013]
- M315I/H399Q/N429S/V466A (random mutagenesis, the enzyme shows altered kinetics and increased activity compared to the wild-type enzyme); Pseudomonas sp. [Wang 2013]
- M337T (random mutagenesis, the enzyme shows altered kinetics and increased activity compared to the wild-type enzyme); Pseudomonas sp. [Wang 2013]
- N429S (random mutagenesis, the enzyme shows altered kinetics and increased activity compared to the wild-type enzyme); Pseudomonas sp. [Wang 2013]
- ongoing maintenance of the original atzA-containing isolate in laboratory culture for 12 years in a medium containing high concentrations of atrazine has led to the fixation of another amino acid substitution that substantially reduces activity for the triazines, effect of the amino acid differences between AtzAWT and AtzACh3 on atrazine and simazine specificities: AtzACh2 and AtzACh3 possess a lowerKd for Fe2+ than the other variants, suggesting that the A296T substitution that differentiates AtzACh2 and AtzACh3 from AtzAWT and AtzACh1 may be responsible for improving the affinity of the enzyme for its metal cofactor; Aminobacter aminovorans [Noor 2014]
- P258T naturally occuring mutation C722A; Aminobacter aminovorans [Noor 2014]
- Q71P/D128Y/I194V/T195A/M315I/R389C/H399Q/A470T (specific acitivity of the mutant enzyme is 2.3fold higher than activity of wild-type enzyme. The kcat/Km-value is 2.7fold higher than the wild-type value); Haematococcus lacustris [Guo 2016]
- Q71R (random mutagenesis, the enzyme shows altered kinetics and increased activity compared to the wild-type enzyme); Pseudomonas sp. [Wang 2013]
- Q71R/V58A/R389C/I209M/E317G (specific acitivity of the mutant enzyme is 2.4fold higher than activity of wild-type enzyme. The kcat/Km-value is 2.9fold higher than the wild-type value); Haematococcus lacustris [Guo 2016]
- Q7R/V12A/S307P/M337T/I393R/L395R/S438G/R462W (specific acitivity of the mutant enzyme is 3.5fold higher than activity of wild-type enzyme. The kcat/Km-value is 3.3fold higher than the wild-type value); Haematococcus lacustris [Guo 2016]
- R325S (site-directed mutagenesis, the mutation results in a 12fold decrease in kcat/Km, largely due to kcat); Paenarthrobacter aurescens [Seffernick 2010]
- R389S (random mutagenesis, the enzyme shows altered kinetics and increased activity compared to the wild-type enzyme); Pseudomonas sp. [Wang 2013]
- T195A (random mutagenesis, the enzyme shows altered kinetics and increased activity compared to the wild-type enzyme); Pseudomonas sp. [Wang 2013]
- T195A/M337T/F439L (random mutagenesis, the enzyme shows altered kinetics and increased activity compared to the wild-type enzyme); Pseudomonas sp. [Wang 2013]
- T217D/T219E (AtzA mutant); Thermotoga maritima [Scott 2009]
- T217S/T219H/A220G/D250Y (AtzA mutant); Thermotoga maritima [Scott 2009]
- T325D (site-directed mutagenesis, inactive active site mutant, altered active site structure compared to the wild-type enzyme); Paenarthrobacter aurescens [Seffernick 2010]
- T325E (site-directed mutagenesis, inactive active site mutant, altered active site structure compared to the wild-type enzyme); Paenarthrobacter aurescens [Seffernick 2010]
- V12A (random mutagenesis, the enzyme shows altered kinetics and increased activity compared to the wild-type enzyme); Pseudomonas sp. [Wang 2013]
- V12A/Q71A/M315I/M341V (specific acitivity of the mutant enzyme is 5.2fold higher than activity of wild-type enzyme. The kcat/Km-value is 3.9fold higher than the wild-type value); Haematococcus lacustris [Guo 2016]
- V12A/Q71T/A173V/M315I/H399Q/N429S/V466A (specific acitivity of the mutant enzyme is 2.5fold higher than activity of wild-type enzyme. The kcat/Km-value is 2.7fold higher than the wild-type value); Haematococcus lacustris [Guo 2016]
- V12A/Q71T/M315I/H399Q/N429S/V466A (specific acitivity of the mutant enzyme is 2.4fold higher than activity of wild-type enzyme. The kcat/Km-value is 2.6fold higher than the wild-type value); Haematococcus lacustris [Guo 2016]
- V12A/Q71T/T121A/A173V/M315I/H399Q/N429S/V466A (specific acitivity of the mutant enzyme is 2.9fold higher than activity of wild-type enzyme. The kcat/Km-value is 3.0fold higher than the wild-type value); Haematococcus lacustris [Guo 2016]
- V12C/A139P/M315I/R389C/I393E/L395R/F439L (specific acitivity of the mutant enzyme is 2.2fold higher than activity of wild-type enzyme. The kcat/Km-value is 2.6fold higher than the wild-type value); Haematococcus lacustris [Guo 2016]
- V12F/D30G/V58A/T121A/I393S/L395H (specific acitivity of the mutant enzyme is fold 2.4higher than activity of wild-type enzyme. The kcat/Km-value is 2.7fold higher than the wild-type value); Haematococcus lacustris [Guo 2016]
- V12P/D30G/Q71R/H249Y/270V/R389C/I393P/L395P (specific acitivity of the mutant enzyme is 4.2fold higher than activity of wild-type enzyme. The kcat/Km-value is 3.4fold higher than the wild-type value); Haematococcus lacustris [Guo 2016]
- V12T/I393G/R389C/L395W/N429S/L446S/V466A (specific acitivity of the mutant enzyme is 3.4fold higher than activity of wild-type enzyme. The kcat/Km-value is 3.8fold higher than the wild-type value); Haematococcus lacustris [Guo 2016]
- V278A (random mutagenesis, the enzyme shows altered kinetics and increased activity compared to the wild-type enzyme); Pseudomonas sp. [Wang 2013]
- V466A (random mutagenesis, the enzyme shows altered kinetics and increased activity compared to the wild-type enzyme); Pseudomonas sp. [Wang 2013]
- V58A/H80R/T121A (random mutagenesis, the enzyme shows altered kinetics and increased activity compared to the wild-type enzyme); Pseudomonas sp. [Wang 2013]
- V92L naturally occuring mutation G274T; Aminobacter aminovorans [Noor 2014]
- V92L/A170T/A296T naturally occuring mutations G274T, G508A, and G886A; Aminobacter aminovorans [Noor 2014]

Subunits:
- dimer; Pseudomonas sp. [Seffernick 2007]
- hexamer (the AtzA hexamer is a trimer of dimers, (alphabeta)3, the dimer interface is significantly larger than the individual protomer interfaces used to make up the hexamer, three-dimensional structure analysis); Pseudomonas sp. [Peat 2015]
- homodimer ((betaalpha)8 barrel enzyme structure); Paenarthrobacter aurescens [Seffernick 2010]
- pentamer (4 or 5 * 60000-52400, SDS-PAGE and calculation from DNA-sequence); Pseudomonas sp. [De Souza 1996]
- tetramer (4 * 50000, SDS-PAGE); Rhizobium sp. [Bouquard 1997]
- tetramer (4 or 5 * 60000-52400, SDS-PAGE and calculation from DNA-sequence); Pseudomonas sp. [De Souza 1996]

Molecular weight:
- 105000 Da (holoenzyme molecular mass, determind by gel-filtration); Pseudomonas sp. [Seffernick 2007]
- 200000 Da (about, non-denaturating PAGE); Rhizobium sp. [Bouquard 1997]
- 245000 Da (gel filtration); Pseudomonas sp. [De Souza 1996]
- 315000 Da (hexameric recombinant detagged enzyme, gel filtration); Pseudomonas sp. [Peat 2015]
- 50000 Da (4 * 50000, SDS-PAGE); Rhizobium sp. [Bouquard 1997]
- 52000 Da (subunit molecular mass, determind by SDS-Page); Pseudomonas sp. [Seffernick 2007]
- 54000 Da (determined by SDS-PAGE); Arthrobacter sp. [Vaishampayan 2007]

pH optimum:
- 6-10 (mutant E241Q); Paenarthrobacter aurescens [Seffernick 2010]
- 6.9 (assay at); Pseudomonas sp. [Seffernick 2002]
- 7 (activity assay); Pseudomonas sp. [Seffernick 2007]
- 7 (wild-type enzyme); Paenarthrobacter aurescens [Seffernick 2010]
- 7.2 (assay at); Pseudomonas sp., Haematococcus lacustris [Wang 2013, Guo 2016]
- 8; Arthrobacter sp. [Vaishampayan 2007]

Temperature optimum:
- 23 °C (activity assay); Pseudomonas sp. [Seffernick 2007]
- 23 °C (assay at); Pseudomonas sp. [Seffernick 2002]
- 25 assay at; Aminobacter aminovorans [Noor 2014]
- 25 °C (assay at); Pseudomonas sp. [Wang 2013]
- 37 °C; Arthrobacter sp. [Vaishampayan 2007]

Temperature range:
- 20-55 °C; Arthrobacter sp. [Vaishampayan 2007]

Crystal structure:
- purified recombinant detagged wildtype and mutant enzymes, mixing of 11.6 mg/ml protein in 50 mM HEPES, pH 7.5, and 100 mM NaCl with a reservoir solution containing 5.5% w/v PEG 8000, 2.7% v/v diethylene glycol, 50 mM HEPES, pH 7.1 or 50 mM HEPES pH 7.3, 4.6% w/v PEG 10 000, at 8°C, resulting in two different crystal forms, X-ray diffraction structure determination and analysis at 2.8 A and 2.2 A resolution, respectively, modeling; Pseudomonas sp. [Peat 2015]
- purified recombinant Zn2+-bound wild-type TrzN, and zinc-bound TrzN mutant E241Q complexed with ametryn or atratone, hanging drop method, for the wild-typeenzyme: 21 mg/ml TrzN in 25 mM MOPS, pH 5.5, and 1mM ZnCl2 with precipitant solution containing 25% PEG 3350, 0.1 M Bis-Tris, pH 5.5, 0.2 M ammonium sulfate, and 1 mM ZnCl2, 7-8 days at 25°C. For the mutant enzyme: 6.6 mg/ml TrzN-E241Q in 25 mM MOPS, pH 5.5, and 1 mM ZnCl2 with precipitant containing 30% PEG 4000, 0.1 M sodium citrate, pH 5.6, 0.2 M ammonium acetate, and 1 mM ZnCl2, 2 weeks at 25°C, soaking of crystals for 1 h in cryobuffer composed of its mother liquid, 15% glycerol, and excess of the ametryn or atratone powder, X-ray diffraction structure determination and analysis at 1.40 A, 1.93 A, and 1.64 A resolutions, respectively, modeling; Paenarthrobacter aurescens [Seffernick 2010]

Cloning:
- expression in Escherichia coli BL21 (DE3); Haematococcus lacustris [Guo 2016]
- expression of holoenzyme and subfragment with catalytic activity in Escherichia coli DH5-alpha; Pseudomonas sp. [De Souza 1995]
- expression of wild-type and mutant enzymes in Escherichia coli strain BL21(DE3); Paenarthrobacter aurescens [Seffernick 2010]
- five amino acids within the substrate-binding pocket of AtzA are chosen for randomization yields one variant enzyme with 20fold-greater catalytic efficiency than that of wild-type AtzA; Thermotoga maritima [Scott 2009]
- gene atzA, application of a Haematococcus pluvialis-based method to screen AtzA variants from a random mutagenesis library, genotyping, Haematococcus pluvialis strain H1 is used to test atrazine concentrations, recombinant expression of His-tagged wild-type and mutant enzymes in Escherichia coli strain BL21(DE3) in Inclusion bodies, subcloning in Escherichia coli strain DH5alpha-FT; Pseudomonas sp. [Wang 2013]
- gene atzA, DNA and amino acid sequence determination and analysis, genotyping of enzymes from eight triazine-degrading Aminobacter aminovorans strains isolated from French agricultural soils recurrently exposed to triazines in 2000. Subcloning in Escherichia coli strain JM109 Aminobacter aminovorans; Aminobacter aminovorans [Noor 2014]
- gene atzA, expression in Nicotiana tabacum via Agrobacterium tumefaciens strain LBA4404-mediated transformation and expression under control of the CaMV 35S promoter, the transgenic tobacco lines expressing the wild-type atzA from Arthrobacter sp. strain AD1 show resistance to and a strong ability to degrade atrazine; Arthrobacter sp. [Wang 2010]
- gene atzA, expression in Nicotiana tabacum via Agrobacterium tumefaciens strain LBA4404-mediated transformation and expression under control of the CaMV 35S promoter, the transgenic tobacco lines expressing the wild-type atzA from Pseudomonas sp. strain ADP show resistance to and a strong ability to degrade atrazine; Pseudomonas sp. [Wang 2010]
- gene atzA, overexpression in Escherichia coli DH5alpha; Pseudomonas sp. [Seffernick 2002]
- gene atzA, recombinant expression of His-tagged wild-type and mutant enzymes in Escherichia coli strain BL21(DE3); Pseudomonas sp. [Peat 2015]
- gene atzA, transgenic expression in grasses, tall fescue, perennial ryegrass, and switchgrass, and the legume alfalfa or Medicago sativa, enhanced expression of p-AtzA is obtained by using combinations of the badnavirus promoter, the maize alcohol dehydrogenase first intron, and the maize ubiquitin promoter. For Medicago sativa, the first intron of the 5'-untranslated region tobacco alcohol dehydrogenase gene and the cassava vein mosaic virus promoter is used. Resistance of plants to atrazine in agar-based and hydroponic growth assays is correlated with in vivo levels of gene expression and atrazine degradation, trnasfection by Biolistic or by Agrobacterium tumefaciens methods, phenotypes, overview; Pseudomonas sp. [Vail 2015]
- using the vectors pACYC184 and pMD4 for expression in Escherichia coli DH5alpha cells; Pseudomonas sp. [Seffernick 2007]

References:
[De Souza 1995] De Souza, M.L.; Wackett, L.P.; Boundy-Mills, K.L.; Mandelbaum, R.T.; Sadowsky, M.J. Cloning, characterization, and expression of a gene region from Pseudomonas sp. strain ADP involved in the dechlorination of atrazine (1995), Appl. Environ. Microbiol., 61, 3373-3378.
[De Souza 1996] De Souza, M.L.; Sadowsky, M.J.; Wackett, L.P. Atrazine chlorohydrolase from Pseudomonas sp. strain ADP: gene sequence, enzyme purification, and protein characterization (1996), J. Bacteriol., 178, 4894-4900.
[Seffernick 2000] Seffernick, J.; Johnson, G.; Sadowsky, M.J.; Wackett, L.P. Substrate specificity of atrazine chlorohydrolase and atrazine-catabolizing bacteria (2000), Appl. Environ. Microbiol., 66, 4247-4252.
[Bouquard 1997] Bouquard, C.; Ouazzani, J.; Prome, J.C.; Michel-Briand, Y.; Plesiat, P. Dechlorination of atrazine by Rhizobium sp. isolate (1997), Appl. Environ. Microbiol., 63, 862-866.
[Seffernick 2002] Seffernick, J.L.; McTavish, H.; Osborne, J.P.; de Souza, M.L.; Sadowsky, M.J.; Wackett, L.P. Atrazine chlorohydrolase from Pseudomonas sp. strain ADP is a metalloenzyme (2002), Biochemistry, 41, 14430-14437.
[Seffernick 2001] Seffernick, J.L.; de Souza, M.L.; Sadowsky, M.J.; Wackett, L.P. Melamine deaminase and atrazine chlorohydrolase: 98 percent identical but functionally different (2001), J. Bacteriol., 183, 2405-2410.
[Devers 2005] Devers, M.; Henry, S.; Hartmann, A.; Martin-Laurent, F. Horizontal gene transfer of atrazine-degrading genes (atz) from Agrobacterium tumefaciens St96-4 pADP1::Tn5 to bacteria of maize-cultivated soil (2005), Pest Manag. Sci., 61, 870-880.
[Vaishampayan 2007] Vaishampayan, P.A.; Kanekar, P.P.; Dhakephalkar, P.K. Isolation and characterization of Arthrobacter sp. strain MCM B-436, an atrazine-degrading bacterium, from rhizospheric soil (2007), Int. Biodeter. Biodegrad., 60, 273-278.
[Seffernick 2007] Seffernick, J.L.; Aleem, A.; Osborne, J.P.; Johnson, G.; Sadowsky, M.J.; Wackett, L.P. Hydroxyatrazine N-ethylaminohydrolase (AtzB): an amidohydrolase superfamily enzyme catalyzing deamination and dechlorination (2007), J. Bacteriol., 189, 6989-6997.
[Scott 2009] Scott, C.; Jackson, C.J.; Coppin, C.W.; Mourant, R.G.; Hilton, M.E.; Russell, R.J.; Oakeshott, J.G. Atrazine chlorohydrolase: catalytic improvement and evolution (2009), Appl. Environ. Microbiol., 75, 2184-2191.
[Das 2012] Das, N.; Reardon, K. Fiber-optic biosensor for the detection of atrazine: characterization and continuous measurements (2012), Anal. Lett., 45, 251-261.
[Seffernick 2010] Seffernick, J.L.; Reynolds, E.; Fedorov, A.A.; Fedorov, E.; Almo, S.C.; Sadowsky, M.J.; Wackett, L.P. X-ray structure and mutational analysis of the atrazine chlorohydrolase TrzN (2010), J. Biol. Chem., 285, 30606-30614.
[Wang 2010] Wang, H.; Chen, X.; Xing, X.; Hao, X.; Chen, D. Transgenic tobacco plants expressing atzA exhibit resistance and strong ability to degrade atrazine (2010), Plant Cell Rep., 29, 1391-1399.
[Peat 2015] Peat, T.S.; Newman, J.; Balotra, S.; Lucent, D.; Warden, A.C.; Scott, C. The structure of the hexameric atrazine chlorohydrolase AtzA (2015), Acta Crystallogr. Sect. D, 71, 710-720.
[Wang 2013] Wang, Y.; Li, X.; Chen, X.; Chen, D. Directed evolution and characterization of atrazine chlorohydrolase variants with enhanced activity (2013), Biochemistry (Moscow), 78, 1104-1111.
[Noor 2014] Noor, S.; Changey, F.; Oakeshott, J.; Scott, C.; Martin-Laurent, F. Ongoing functional evolution of the bacterial atrazine chlorohydrolase AtzA (2014), Biodegradation, 25, 21-30.
[Vail 2015] Vail, A.; Wang, P.; Uefuji, H.; Samac, D.; Vance, C.; Wackett, L.; Sadowsky, M. Biodegradation of atrazine by three transgenic grasses and alfalfa expressing a modified bacterial atrazine chlorohydrolase gene (2015), Transgenic Res., 24, 475-488.
[Bhardwaj 2015] Bhardwaj, P.; Sharma, A.; Sagarkar, S.; Kapley, A. Mapping atrazine and phenol degradation genes in Pseudomonas sp. EGD-AKN5 (2015), Biochem. Eng. J., 102, 125-134 .
[Guo 2016] Guo, Y.; Zhao, P.; Zhang, W.; Li, X.; Chen, X.; Chen, D. Catalytic improvement and structural analysis of atrazine chlorohydrolase by site-saturation mutagenesis (2016), Biosci. Biotechnol. Biochem., 80, 1336-1343 .
[Jiang 2020] Jiang, Z.; Chen, J.; Li, J.; Cao, B.; Chen, Y.; Liu, D.; Wang, X.; Zhang, Y. Exogenous Zn2+ enhance the biodegradation of atrazine by regulating the chlorohydrolase gene trzN transcription and membrane permeability of the degrader Arthrobacter sp. DNS10 (2020), Chemosphere, 238, 124594 .